Regulation of plant cell wall organisation under salt stress
The regulation of plant cell wall organisation under salt stress. Siarhei A. Dabravolski, et al. Front Plant Sci. 2023;14:1118313. PMC10036381, F4

Lignin biosynthesis pathway. This pathway has been modified based on recently published papers (please see the main text of section 4.4). PAL (phenylalanine ammonia-lyase), C4H (cinnamate 4-hydroxylase), 4CL (4-coumarate: CoA ligase), CCR (cinnamoyl CoA reductase), CCoAOMT (caffeoyl CoA O-methyltransferase), F5H (ferulate 5-hydroxylase), COMT (caffeate 3-O-methyltransferase), and CAD are involved in the synthesis of monolignols. POD (peroxidase) and LAC (laccase) are involved in the polymerization of monolignols to yield the lignin polymer as a final product. Green arrows represent genes up-regulated in different species under salt stress conditions according to recent papers [(), (), (), and ()].
